probable oxidoreductase (PA1881)

Organism: Pseudomonas aeruginosa PAO1
Location: Cytoplasmic
General function: oxidation-reduction process
Specific function: oxidoreductase activity, metal ion binding, electron carrier activity, iron-sulfur cluster binding, 2 iron, 2 sulfur cluster binding

Gene Ontology:
Function: oxidoreductase activity; metal ion binding; electron carrier activity; iron-sulfur cluster binding; 2 iron, 2 sulfur cluster binding
Process: oxidation-reduction process